Pathway figure: Schematic representation of the effects of hrHPV on antigen presentation
Paper: High-Risk Human Papillomavirus Targets Crossroads in Immune Signaling. Bart Tummers, et al. Viruses. 2015 May;7(5):2485-2506. PMC4452916, F4
Possible Homo sapiens genes, matched automatically to the figure's text: PSMB9, TAP1, BCAP31

Caption: Schematic representation of the effects of hrHPV on antigen presentation. The proteasome processes proteins into peptides, which are transported into the ER via TAP1. Aided by several chaperone proteins, MHC-I is folded and loaded with peptide after which it exits the ER to travel via the Golgi apparatus to the plasma membrane were the peptides are presented to T cells. HPV proteins (red) attenuate gene expression of critical components of this pathway, as well as actively retains MHC-I in the ER and Golgi apparatus. MHC-II forms in the ER and complexes with the invariant chain. The complex travels via the ER and Golgi apparatus to lysosomes where the invariant chain is degraded and MHC-II is loaded with processed peptides from endocytosed proteins. Loaded MHC-II then travels to the plasma membrane to present the peptides. Upon IFNγ stimulation, HPV E5 (red) blocks invariant chain degradation and peptide loading, as well as inhibits endosome acidification and maturation.
